AR (androgen receptor) (part 2 of 2)
Homo sapiens, CollecTRI

Content: signed transcription factor to target gene interactions collected from curated and text-mined resources

Targets with no sign in the literature, counted as activated by default, continued:
- ADAM9: GEREDB; PMID 17342749
- ADM: ExTRI; PMID 16376459
- ADORA1: ExTRI; PMID 16987234
- ADRA1D: ExTRI; PMID 16964290
- ADRB2: ExTRI; PMID 9855630
- AGR3: ExTRI; PMID 23294566
- AGTR1: ExTRI; PMID 21541973
- AHR: ExTRI; PMID 23689136
- AKR1B1: DoRothEA-A, ExTRI; PMID 17556390, 19760097, 20610535
- AKR1B15: ExTRI; PMID 9324042
- AKT1: ExTRI, TRRUST; PMID 11278645, 12063252, 12621049, 17896924, 18687691, 20589722, 22740037, 22970326
- ALDH1A3: TRRUST; PMID 17526768
- AMY2A: ExTRI; PMID 7649350
- ANAPC10: DoRothEA-A; PMID 17721441, 20610535
- APP: ExTRI; PMID 16987234
- APPL1: ExTRI; PMID 12621049
- AR (androgen receptor): ExTRI, NTNU curated; PMID 10325498, 10385425, 10551783, 11181525, 11299720, 11410519, 11585838, 11856748, 11994312, 12119296, 12226080, 12463425 and 96 more
- ARHGDIA: ExTRI; PMID 11060289
- ARR3: ExTRI; PMID 10075669
- ARRB2: ExTRI; PMID 19167076
- ASXL3 (ASXL transcriptional regulator 3): ExTRI; PMID 20478527
- ATF6: DoRothEA-A; PMID 17721441, 20610535
- ATP2B4: DoRothEA-A; PMID 17721441, 20610535
- AVPR1A: ExTRI; PMID 18701631
- AVPR2: ExTRI; PMID 18701631
- AXIN1: ExTRI; PMID 11255259
- AZGP1: ExTRI; PMID 19684615
- BCL2: ExTRI; PMID 11567031, 17655826, 23160675
- BCL2L1: ExTRI; PMID 18196538, 21310825
- BMP4: ExTRI; PMID 24794868
- BRD7: ExTRI, GEREDB; PMID 19909775
- BSG: TRRUST; PMID 14633669
- BTD: DoRothEA-A; PMID 17721441, 20610535
- C1orf116: ExTRI, HTRI, NTNU curated; PMID 15525603, 20610535
- C4A: ExTRI; PMID 9727045
- CACNA1B: ExTRI; PMID 8887629
- CALM1: ExTRI; PMID 16619263
- CAMKK2: ExTRI; PMID 22654108
- CARM1: ExTRI; PMID 16344550, 16492776
- CASP2: ExTRI, HTRI; PMID 16007156
- CASP3: ExTRI; PMID 22038727, 23554843
- CAV1: ExTRI; PMID 24218937
- CBX1: ExTRI; PMID 20308360
- CCAR1: ExTRI; PMID 23887938
- CCAR2: ExTRI; PMID 19126541
- CCN3: ExTRI, TRRUST; PMID 23318417
- CCND3: ExTRI; PMID 17698582
- CCNG2: DoRothEA-A; PMID 17721441, 20610535
- CD24: ExTRI; PMID 23012401
- CD82 (CD82 molecule): ExTRI; PMID 11884637
- CDK11B: ExTRI; PMID 17698582
- CDK2AP1: ExTRI; PMID 19585490
- CDK5: ExTRI; PMID 23941877
- CDK6: TRRUST; PMID 15790678
- CDKL5: DoRothEA-A; PMID 17721441, 20610535
- CDKN1B: ExTRI; PMID 17522055, 18687691
- CEBPD: ExTRI; PMID 24810056
- CHRM5: ExTRI; PMID 11884637
- CITED2: DoRothEA-A; PMID 17721441, 20610535
- CLEC10A: ExTRI; PMID 22733359
- CPD: ExTRI; PMID 24433040
- CREBBP: ExTRI; PMID 11161315, 15350180, 16344550, 16492776, 18031230, 18819102, 9822653
- CRISP1: DoRothEA-A, HTRI, TRRUST; PMID 11223178
- CRISP3: TRRUST; PMID 11223178
- CTLA4: ExTRI; PMID 23436577
- CTNNB1: GEREDB, SIGNOR, TRRUST; PMID 11916967, 18535113, 18673534
- CTNND2: ExTRI; PMID 22261283
- CXCL8: ExTRI; PMID 17617741, 22040886
- CYP11A1 (cytochrome P450 family 11 subfamily A member 1): ExTRI; PMID 12530631, 18056793
- CYP11B1: ExTRI; PMID 12943728
- CYP11B2: ExTRI; PMID 12943728, 19221003
- CYP17A1: ExTRI; PMID 21664481, 22155568, 8994191
- CYP1A2: ExTRI; PMID 19270430
- CYP1B1: ExTRI; PMID 19270430
- CYP3A5: HTRI; PMID 17116727
- DACH1: ExTRI; PMID 19351840
- DAPK3: ExTRI; PMID 23146908
- DDC (dopa decarboxylase): DoRothEA-A; PMID 17721441, 20610535
- DDX5: ExTRI; PMID 23349811
- DHCR24 (24-dehydrocholesterol reductase): ExTRI; PMID 16020662
- DLST: ExTRI; PMID 22508987
- DNASE1: ExTRI; PMID 8824277
- DNM1L: ExTRI; PMID 10454563, 21724752
- EFNA1: ExTRI; PMID 18434321
- EGF: ExTRI; PMID 14662770, 15590903, 17374439, 18212060, 18511414, 18692155, 7522959, 8580999
- ENO2: ExTRI; PMID 12446587
- EPCAM: ExTRI; PMID 23378578
- ERCC3: ExTRI; PMID 12593864, 12648523
- ERVK-6: ExTRI; PMID 17932034
- EYA2: DoRothEA-A; PMID 17721441, 20610535
- F2R: ExTRI, NTNU curated; PMID 15629896
- FAM13A: DoRothEA-A; PMID 20610535
- FAM174B: DoRothEA-A; PMID 20610535
- FASLG: ExTRI; PMID 12482965
- FCER1G: ExTRI; PMID 15967781
- FCGR1A: ExTRI; PMID 8695838
- FGF2: ExTRI; PMID 11690559
- FGF7 (fibroblast growth factor 7): ExTRI; PMID 7522959, 8580999
- FGF8: ExTRI; PMID 12140757
- FHL2: ExTRI, NTNU curated; PMID 17975004
- FKBP4: ExTRI, TRRUST; PMID 21730179, 23192983
- FLG: ExTRI; PMID 21068752
- FOXA1: TRRUST; PMID 12750453
- FOXN1 (forkhead box N1): ExTRI; PMID 16187311
- FOXP1: ExTRI; PMID 18640093
- FSHB: ExTRI; PMID 15590903
- FUS: ExTRI; PMID 21169411
- FXYD3: DoRothEA-A; PMID 20610535
- GADD45GIP1: ExTRI; PMID 17885209, 24103312
- GAL: ExTRI; PMID 17979185
- GAPDH: ExTRI; PMID 17553795
- GC: ExTRI; PMID 16964290
- GDI1: ExTRI; PMID 23922223
- GH1: ExTRI; PMID 2550324
- GHRH (growth hormone releasing hormone): GEREDB; PMID 11489089
- GHRHR: ExTRI; PMID 1428232, 19533338
- GLRX: DoRothEA-A; PMID 17721441, 20610535
- GNMT: ExTRI, TRRUST; PMID 23883094, 23997240
- GNRH1: ExTRI, GEREDB; PMID 15744016, 19680559, 24914937
- GNRH2: GEREDB; PMID 17914092
- GOT1: ExTRI; PMID 8843413
- GPT: ExTRI; PMID 22167351
- GRB10: DoRothEA-A; PMID 20610535, 24931201
- GREB1: ExTRI, TRRUST; PMID 16496412
- GRK3: ExTRI; PMID 17255468
- GRP: ExTRI; PMID 17079466, 19117998
- GSK3B: ExTRI; PMID 18687691, 20127713
- GTF2F1: ExTRI, TRRUST; PMID 12648523, 9238003
- HBB: ExTRI; PMID 20068219
- HCN4: ExTRI; PMID 23598283
- HDAC1: GEREDB; PMID 15199155
- HEXIM1: ExTRI; PMID 24844355
- HEY1: ExTRI; PMID 15684393
- HK2: DoRothEA-A; PMID 20610535, 24931201
- HMMR: ExTRI, GEREDB, NTNU curated, TRRUST; PMID 18174258
- HNF1A: ExTRI; PMID 23056316
- HNRNPA1: DoRothEA-A; PMID 20610535
- HOXC8: ExTRI; PMID 21047772
- hsa-miR-31-5p: ExTRI; PMID 23233736
- HSD17B1: ExTRI; PMID 15142992
- HSD17B11: DoRothEA-A; PMID 20610535
- HSD17B8: ExTRI; PMID 24914937
- HSD3B1: GEREDB; PMID 20534728
- HSD3B2: ExTRI; PMID 22615892
- HSPA1B: ExTRI; PMID 20043082
- HSPA9: ExTRI; PMID 11181432
- HSPB1: ExTRI; PMID 17974989
- IFI16: TRRUST; PMID 16494870
- IGF1: ExTRI, HTRI; PMID 17363459, 22739988, 24914937, 8580999
- IGFBP3: DoRothEA-A, ExTRI, TRRUST; PMID 20610535, 23859805
- IGHG1: ExTRI; PMID 12734361
- IL15: ExTRI; PMID 22653339
- IL18 (interleukin 18): ExTRI; PMID 15178407
- IL2: ExTRI; PMID 22890720
- IL33R (interleukin 33 receptor): ExTRI; PMID 21372825
- IL4: ExTRI; PMID 23554843
- IL6: ExTRI; PMID 11049111, 11410519, 12237244, 17374439, 19074897, 19363165, 8824277
- INHBA (inhibin subunit beta A): ExTRI; PMID 19257827
- INSR (insulin receptor): ExTRI; PMID 20417685
- IRS1: ExTRI; PMID 18521741
- IRS2: ExTRI; PMID 19318566
- JAK2: ExTRI; PMID 14565954
- JPT1: ExTRI, NTNU curated; PMID 22155408
- KAT2B: ExTRI; PMID 11328859, 18945670, 23095762
- KAT5: ExTRI; PMID 11994312
- KDM1A: ExTRI; PMID 16079795, 22052438
- KDM4C (lysine demethylase 4C): ExTRI; PMID 23698634
- KHDRBS1: ExTRI; PMID 18273831
- KLF5: DoRothEA-A, TRRUST; PMID 19460858, 20610535
- KLK1: TRRUST; PMID 11532861
- KMT5A: ExTRI; PMID 24937452
- KRT1: ExTRI; PMID 21068752
- KRT8: ExTRI; PMID 16046619
- LATS2: ExTRI; PMID 15131260
- LCN8: ExTRI; PMID 16740652, 17589789
- LCP1: ExTRI; PMID 10668786, 16281503
- LCT: ExTRI; PMID 8576035
- LEP: GEREDB; PMID 18703637
- LIFR: DoRothEA-A; PMID 17721441, 20610535
- LIN28A: ExTRI; PMID 22128178
- MACROD1: ExTRI; PMID 19022849
- MAK: ExTRI, NTNU curated; PMID 16140973
- MAPK1: ExTRI; PMID 14619959
- MAPKAPK2: ExTRI; PMID 23365759
- MBP: ExTRI; PMID 7657701
- MCL1: ExTRI; PMID 21525791
- MDM2: ExTRI; PMID 15640443
- MED1: ExTRI, TRRUST; PMID 17483314, 21593191, 23887938, 24778216
- MED19: ExTRI; PMID 23403032
- MEF2C: ExTRI, NTNU curated; PMID 23598283
- MID1: TRRUST; PMID 24913494
- MMP2: ExTRI, HTRI; PMID 16888681, 18612129, 20610535
- MRPS27: DoRothEA-A; PMID 17721441, 20610535
- MYC: DoRothEA-A, ExTRI, NTNU curated, TRRUST; PMID 12799378, 20610535, 24512546
- MYO5A: ExTRI; PMID 17263875
- NCOA3: ExTRI; PMID 19305643
- NCOA4: ExTRI; PMID 10347167, 18649734
- NCOR1: ExTRI; PMID 19351840
- NDRG1: TRRUST; PMID 17075604
- NDUFB6: ExTRI; PMID 18302198
- NEDD4: ExTRI; PMID 18703514
- NELFCD: ExTRI; PMID 20069563
- NF1: ExTRI; PMID 8887629
- NF2: ExTRI; PMID 16046619
- NGF: ExTRI; PMID 15135217
- NLGN4X: DoRothEA-A; PMID 17721441, 20610535
- NME7: DoRothEA-A; PMID 17721441, 20610535
- NOTCH1: ExTRI; PMID 22347519, 23145211
- NPEPPS: DoRothEA-A; PMID 20610535, 24931201
- NR0B1: ExTRI; PMID 12081648, 16857744
- NR2C2: ExTRI; PMID 17655826
- NR3C1: ExTRI, GEREDB, NTNU curated; PMID 15219414, 24315100
- NR5A1: ExTRI; PMID 9801462
- NR5A2: ExTRI; PMID 21273442, 23689136
- NRIP1: ExTRI; PMID 16527872
- NRP1: ExTRI; PMID 20739403
- NUP214 (nucleoporin 214): DoRothEA-A; PMID 17721441, 20610535
- OGA: ExTRI; PMID 21244239
- ORM1: ExTRI; PMID 8950032
- OSR1: ExTRI; PMID 21795710
- PA2G4: ExTRI; PMID 12165860, 16254079
- PARK7: ExTRI; PMID 16356647
- PARP1: ExTRI; PMID 18945670
- PCDH11Y: ExTRI; PMID 23814488
- PCSK1 (proprotein convertase subtilisin/kexin type 1): ExTRI; PMID 11745419, 17334587, 20053773
- PDLIM7: ExTRI; PMID 7880441
- PEBP1: ExTRI, TRRUST; PMID 23095933, 8165128
- PECR: ExTRI; PMID 12399412
- PEG10: ExTRI; PMID 17369855
- PFKFB2: ExTRI; PMID 20958264
- PHB1: ExTRI; PMID 16964284, 18487222, 22179832
- PIAS1: ExTRI; PMID 10628744, 18656483
- PIGR: TRRUST; PMID 11171058
- PIK3CB: ExTRI; PMID 23365759
- PIK3R1: ExTRI; PMID 12063252, 22740037
- PIM1: ExTRI; PMID 13679438
- PIP: ExTRI, TRRUST; PMID 21809344
- PKD1 (polycystin 1, transient receptor potential channel interacting): ExTRI; PMID 18602367
- PNRC1: DoRothEA-A, TRRUST; PMID 10894149, 20610535
- PPA1: ExTRI; PMID 18212046
- PRKAA1: ExTRI; PMID 24129850
- PRKACA: ExTRI; PMID 10075669, 12933667, 15691881, 9886819
- PRKCG (protein kinase C gamma): ExTRI; PMID 12958311
- PRKD1: ExTRI; PMID 18602367
- PRKD3: ExTRI; PMID 20813663
- PRL: ExTRI; PMID 2550324
- PRPH2: ExTRI; PMID 18340645
- PRPS1: DoRothEA-A; PMID 17721441, 20610535
- PSAT1: TRRUST; PMID 24937452
- PTGER2: ExTRI; PMID 12933667
- PTPN1: ExTRI, TRRUST; PMID 22282656
- PTPN9: DoRothEA-A; PMID 17721441, 20610535
- PTPRM (protein tyrosine phosphatase receptor type M): DoRothEA-A; PMID 17721441, 20610535
- PURA: ExTRI; PMID 18413735
- QSOX1: DoRothEA-A; PMID 20610535
- RAB3B: ExTRI; PMID 22083957
- RAC3: ExTRI; PMID 19305643
- RACK1: ExTRI; PMID 12958311, 17108144
- RARA: ExTRI; PMID 12069693
- RBMX: DoRothEA-A; PMID 17721441, 20610535
- RBPMS: DoRothEA-A; PMID 17721441, 20610535
- RCHY1: ExTRI; PMID 16914734
- REG3G: ExTRI; PMID 23147030
- RET (ret proto-oncogene): ExTRI; PMID 11255259, 20587519
- RHD: ExTRI; PMID 22074952
- RHOB (ras homolog family member B): ExTRI, NTNU curated; PMID 23209612
- RORA: ExTRI; PMID 24119295
- RPL3: ExTRI; PMID 12390891
- SAFB: ExTRI; PMID 23893242
- SARM1: ExTRI, NTNU curated; PMID 16492776
- SDCBP: ExTRI; PMID 21372825
- SENP1: ExTRI; PMID 17932034, 19116244, 25014244
- SERPINE1: GEREDB; PMID 1384159
- SESN1: GEREDB, TRRUST; PMID 16751804
- SETD7: ExTRI; PMID 21273441
- SF1: ExTRI; PMID 11518799, 17520059, 9801462
- SGK1 (serum/glucocorticoid regulated kinase 1): ExTRI; PMID 17932503, 19318566, 21809344
- SIN3A: ExTRI; PMID 16254079, 18945670
- SLC39A6: ExTRI; PMID 8865163
- SLC8A1: ExTRI, NTNU curated; PMID 19945464
- SMARCA1: ExTRI; PMID 16373397
- SMARCA2: DoRothEA-A; PMID 17721441, 20610535
- SMARCA4: ExTRI; PMID 20485553
- SMARCC1: ExTRI; PMID 15923603
- SMC3: ExTRI; PMID 16637073, 22695118, 23417242
- SMYD3: ExTRI; PMID 24174655
- SNW1: ExTRI; PMID 23566155
- SOD2: ExTRI; PMID 18829485
- SORD: DoRothEA-A, HTRI; PMID 20372835
- SOX4: DoRothEA-A; PMID 17721441, 20610535
- SP1: ExTRI; PMID 17283128, 17409431
- SPDEF: ExTRI; PMID 17483333
- SPINT2: ExTRI; PMID 9719026
- SRA1: ExTRI; PMID 19305643
- SRC: ExTRI; PMID 10454563, 17079466, 17108144, 18687691, 19305643
- SRCAP: ExTRI; PMID 20432434
- SRD5A3: ExTRI, TRRUST; PMID 22194926
- STAR: ExTRI; PMID 10403575, 11595506, 12943700, 14630719, 14673133, 15590903, 17065415, 17400803, 17909266, 18974265, 20537519, 20924043 and 3 more
- STAT5A: ExTRI; PMID 19417088
- STATH: ExTRI; PMID 7880441
- STEAP4: ExTRI; PMID 22155408
- STIM1: ExTRI, TRRUST; PMID 21432868
- STK39: DoRothEA-A; PMID 20610535
- STS: ExTRI; PMID 24914937
- SULT2A1: ExTRI; PMID 9705324
- SUMO1: ExTRI; PMID 17932034, 21796528, 24119295
- SUSD6: DoRothEA-A; PMID 20610535
- TAC3: ExTRI; PMID 24914937
- TACC2: ExTRI; PMID 22456197
- TAF1: ExTRI; PMID 20181722
- TBL1XR1: ExTRI; PMID 24243687
- TBP: TRRUST; PMID 9238003
- TCF7L2: TRRUST; PMID 12799378
- TF (transferrin): ExTRI; PMID 11250938, 17011549
- TFF3: ExTRI, GEREDB, NTNU curated; PMID 18516291, 21170267
- TGFB1I1: ExTRI; PMID 16849583
- TGM2: ExTRI, NTNU curated; PMID 19058140
- THRA: DoRothEA-A; PMID 17721441, 20610535
- TKT: ExTRI; PMID 8807577, 9719026
- TNFRSF1A: DoRothEA-A; PMID 17721441, 20610535
- TNFRSF1B: ExTRI; PMID 7476976
- TP53: ExTRI; PMID 17202838
- TP63: ExTRI; PMID 21303954
- TRIM68: ExTRI; PMID 18451177
- TRPS1 (transcriptional repressor GATA binding 1): DoRothEA-A, GEREDB, TRRUST; PMID 15613454, 20610535
- TRPV6 (transient receptor potential cation channel subfamily V member 6): GEREDB; PMID 17533368
- TXN: ExTRI; PMID 12463425, 18945670
- TYRP1 (tyrosinase related protein 1): ExTRI; PMID 12140757
- UBC: DoRothEA-A, ExTRI; PMID 17409431, 17721441, 20610535
- UBE2B: ExTRI, NTNU curated; PMID 23863405
- UBE2D3 (ubiquitin conjugating enzyme E2 D3): DoRothEA-A; PMID 17721441, 20610535
- URI1: ExTRI; PMID 21730289
- USP26: TRRUST; PMID 20501646
- UXT: ExTRI; PMID 14711828
- VAPA: DoRothEA-A; PMID 17721441, 20610535
- VCAN: ExTRI, GEREDB; PMID 17728259
- VPS52: ExTRI; PMID 16949732
- WNT1: ExTRI; PMID 16474850
- WNT2: ExTRI; PMID 18218096
- XPA: DoRothEA-A; PMID 17721441, 20610535
- YY1: GEREDB; PMID 19668226
- ZBTB16: DoRothEA-A, ExTRI; PMID 15334066, 16637071, 20610535
- ZFHX4: DoRothEA-A; PMID 17721441, 20610535
